Reaction: (9Z,11E)-tetradec-9,11-dienoyl-CoA + 2 H(+) + 2 NADPH = 9Z,11E-Tetradecadien-1-ol + 2 NADP(+) + CoA
Mass and charge balanced.
Compounds:
- (9Z,11E)-tetradec-9,11-dienoyl-CoA (MNXM147642; metacycM:CPD-17802), C35H54N7O17P3S, charge -4, SMILES CC/C=C/C=C\CCCCCCCC(=O)SCCNC(=O)CCNC(=O)[C@H](O)C(C)(C)COP(=O)([O-])OP(=O)([O-])OC[C@H]1O[C@@H](N2C=NC3=C2N=CN=C3N)[C@H](O)[C@@H]1OP(=O)([O-])[O-]
- H(+) (MNXM1; mnx:PROTON), H, charge 1, SMILES [H+]
- NADPH (MNXM738702; chebi:57783), C21H26N7O17P3, charge -4, SMILES NC(=O)C1=CN([C@@H]2O[C@H](COP(=O)([O-])OP(=O)([O-])OC[C@H]3O[C@@H](N4C=NC5=C4N=CN=C5N)[C@H](OP(=O)([O-])[O-])[C@@H]3O)[C@@H](O)[C@H]2O)C=CC1
- 9Z,11E-Tetradecadien-1-ol (MNXM27699; chebi:179490), C14H26O, charge 0, SMILES CC/C=C/C=C\CCCCCCCCO
- NADP(+) (MNXM5; chebi:58349), C21H25N7O17P3, charge -3, SMILES NC(=O)C1=CC=C[N+]([C@@H]2O[C@H](COP(=O)([O-])OP(=O)([O-])OC[C@H]3O[C@@H](N4C=NC5=C4N=CN=C5N)[C@H](OP(=O)([O-])[O-])[C@@H]3O)[C@@H](O)[C@H]2O)=C1
- CoA (MNXM727276; chebi:57287), C21H32N7O16P3S, charge -4, SMILES CC(C)(COP(=O)([O-])OP(=O)([O-])OC[C@H]1O[C@@H](N2C=NC3=C2N=CN=C3N)[C@H](O)[C@@H]1OP(=O)([O-])[O-])[C@@H](O)C(=O)NCCC(=O)NCCS

The same reaction in each source database:
- MetaCyc: (9Z,11E)-tetradec-9,11-dienoyl-CoA + 2 NADPH + 2 H+ => (9Z,11E)-tetradeca-9,11-dien-1-ol + coenzyme A + 2 NADP+
- ModelSEED: 2 NADPH + 2 H+ + (9Z,11E)-tetradec-9,11-dienoyl-CoA = 2 NADP + CoA + (9Z,11E)-tetradeca-9,11-dien-1-ol

Names: alcohol-forming fatty acyl-CoA reductase (NADPH)
EC numbers: 1.2.1.84 (alcohol-forming fatty acyl-CoA reductase (NADPH))
Source identifiers: MetaCyc RXN-16550, ModelSEED rxn42497
MetaNetX MNXR120183
